Organism: Listeria innocua serovar 6a (strain ATCC BAA-680 / CLIP 11262)

Sub-pathway: N-acetyl-alpha-D-glucosamine 1-phosphate from alpha-D-glucosamine 6-phosphate (route II)
Step 2 of 2: Bifunctional protein GlmU, gene glmU (lin0237), UniProt Q92F69, EC 2.7.7.23, 2.3.1.157
  alpha-D-glucosamine 1-phosphate + acetyl-CoA = N-acetyl-alpha-D-glucosamine 1-phosphate + CoA + H(+) [RHEA:13725]
  N-acetyl-alpha-D-glucosamine 1-phosphate + UTP + H(+) = UDP-N-acetyl-alpha-D-glucosamine + diphosphate [RHEA:13509]
  Cofactors: Mg(2+)
  Location: Cytoplasm
  Evidence for the pathway: by sequence model

Sub-pathway: UDP-N-acetyl-alpha-D-glucosamine from N-acetyl-alpha-D-glucosamine 1-phosphate
Step 1 of 1: Bifunctional protein GlmU, gene glmU (lin0237), UniProt Q92F69, EC 2.7.7.23, 2.3.1.157
  alpha-D-glucosamine 1-phosphate + acetyl-CoA = N-acetyl-alpha-D-glucosamine 1-phosphate + CoA + H(+) [RHEA:13725]
  N-acetyl-alpha-D-glucosamine 1-phosphate + UTP + H(+) = UDP-N-acetyl-alpha-D-glucosamine + diphosphate [RHEA:13509]
  Cofactors: Mg(2+)
  Location: Cytoplasm
  Function: Catalyzes the last two sequential reactions in the de novo biosynthetic pathway for UDP-N-acetylglucosamine (UDP-GlcNAc). The C-terminal domain catalyzes the transfer of acetyl group from acetyl coenzyme A to glucosamine-1-phosphate (GlcN-1-P) to produce N-acetylglucosamine-1-phosphate (GlcNAc-1-P), which is converted into UDP-GlcNAc by the transfer of uridine 5-monophosphate (from uridine 5-triphosphate), a reaction catalyzed by the N-terminal domain.
  Evidence for the pathway: by sequence model

Pathway: UDP-N-acetyl-alpha-D-glucosamine biosynthesis (nucleotide-sugar biosynthesis) in Listeria innocua serovar 6a (strain ATCC BAA-680 / CLIP 11262).
